Organism: Homo sapiens
Source: CollecTRI2
Regulator class: candidate transcription cofactor
Content: signed links from curated resources and from text mining of abstracts (ExTRI2); counts in brackets are statements of an increase or a decrease

Activated targets (6):
- BRCA1 (BRCA1 DNA repair associated): ExTRI2 (2 up, 0 down); PMID 37489617
- CDK4 (cyclin dependent kinase 4): ExTRI2; PMID 34787459
- IL2RA (interleukin 2 receptor subunit alpha): ExTRI2; PMID 2466890
- SACK1A (scaffolding CK1 anchoring protein A): ExTRI2; PMID 33687144
- SNORD44 (small nucleolar RNA, C/D box 44): ExTRI2; PMID 25203660
- YBX1 (Y-box binding protein 1): ExTRI2; PMID 37489617

Repressed targets (2):
- POLI (DNA polymerase iota): ExTRI2; PMID 31206100
- TP53 (tumor protein p53): ExTRI2; PMID 23542174

Targets with no sign in the literature, given a positive sign by the database's default rules (6):
- RNU12-2P (RNA, U12 small nuclear 2, pseudogene): ExTRI2; PMID 37037902
- PXDN (peroxidasin): ExTRI2; PMID 31363086
- PARP1 (poly(ADP-ribose) polymerase 1): ExTRI2; PMID 36566215
- PIK3CA (phosphatidylinositol-4,5-bisphosphate 3-kinase catalytic subunit alpha): ExTRI2; PMID 36562475
- FGB (fibrinogen beta chain): ExTRI2; PMID 20007717
- MYC (MYC proto-oncogene, bHLH transcription factor): ExTRI2; PMID 36004921, 21435462

Regulator: FBL (fibrillarin rRNA 2'-O-methyltransferase)
